Pathway figure: EGFR role in brain development
Paper: EGF receptor in organ development, tissue homeostasis and regeneration. Claudia Tito, et al. J Biomed Sci. 2025;32(NA). PMC11837477, F8
Candidate Homo sapiens genes, from OCR of the figure and alias matching: EGF, HBEGF, EGFR, SHH, STAT3, NUMB, SOX2, PDK1

Caption: The EGFR role in brain development. This image shows the different roles of EGFR in the brain, including neurogenesis and neurodegenerative diseases and glioblastoma development. A–C EGFR regulation: A The interplay between EGFR and Notch signaling regulates the balance between NSC and NPC. EGFR reprimes Notch through Numb expression, which interacts with E3 ubiquitin ligases degrading Notch and promoting NPC proliferation and expansion. B EGFR regulates the expression of SOX2 that, in turn, binds with EGFR promoter leading to EGFR expression and signaling activation. C SHH promotes transactivation of EGFR influencing NPC pool proliferation. D–F EGFR in brain injuries: D Kainic Acid (KA) treatment and E HB-EGF ligand and zinc induce EGFR expression and MAPK-ERK signaling activation, resulting in the differentiation of NCP into reactive neural stem cells (React-NSCs) that contribute to astrocytes formation, impairing neurogenesis. F On the contrary, EGFR inhibition preserves NSC pool, stimulating the neurogenesis process through the migration of neurons towards injured regions and generation of new neurons. G EGFR role in neurodegenerative diseases: Pharmacological inhibition of EGFR leads to the decrease of oxidative stress and inflammation and to the increase of the autophagy process involved in the reduction of peptides accumulation. H EGFR role in glioblastoma: the inhibition of EGFR affects the downstream signaling pathway activation, decreasing the levels of pro-inflammatory chemokines, such as CCL2 levels, and the infiltration of tumor-associated macrophages involved in the glioblastoma development
